L-serine biosynthesis in Campylobacter jejuni subsp. doylei (strain ATCC BAA-1458 / RM4099 / 269.97)

Class: Amino-acid biosynthesis

Sub-pathway: L-serine from 3-phospho-D-glycerate
Step 2 of 3: Phosphoserine aminotransferase, gene serC (JJD26997_1632), UniProt A7H543, EC 2.6.1.52
  O-phospho-L-serine + 2-oxoglutarate = 3-phosphooxypyruvate + L-glutamate [RHEA:14329]
  4-(phosphooxy)-L-threonine + 2-oxoglutarate = (R)-3-hydroxy-2-oxo-4-phosphooxybutanoate + L-glutamate [RHEA:16573]
  Cofactors: pyridoxal 5'-phosphate
  Location: Cytoplasm
  Function: Catalyzes the reversible conversion of 3-phosphohydroxypyruvate to phosphoserine and of 3-hydroxy-2-oxo-4-phosphonooxybutanoate to phosphohydroxythreonine.
  Evidence for the pathway: by sequence model
Step 3 of 3: Phosphoserine phosphatase, gene serB (JJD26997_1689), UniProt A7H590, EC 3.1.3.3
  O-phospho-L-serine + H2O = L-serine + phosphate [RHEA:21208] PMID:25848029
  O-phospho-D-serine + H2O = D-serine + phosphate [RHEA:24873] PMID:25848029
  Cofactors: Mg(2+)
  Evidence for the pathway: curator inference
